bisphenol A
Phoxinus keumkang, Comparative Toxicogenomics Database, MeSH C006780

Bisphenol A results in increased expression of mRNA:
- HPXB (PMID 29542267)
